Signal integration among regulatory proteins and pathways that control filamentous growth
The Regulation of Filamentous Growth in Yeast. Paul J. Cullen, et al. Genetics. 2012 Jan;190(1):23-49. PMC3249369, Figure 6

Mechanisms of signal integration among regulatory proteins and pathways that control filamentous growth. (A) Multiple signaling pathways converge on the FLO11 promoter to modulate gene expression (). Both Snf1 and Rim101 are thought to function through the transcriptional repressors Nrg1 and Nrg2 (; ). (B) Multiple signaling pathways regulate the activity of the filamentation MAPK pathway, adapted from (). Rtg refers to the retrograde mitochondrial signaling pathway (). Other pathways also converge on FLO11 that are not shown here ().

Candidate Homo sapiens genes, from OCR of the figure and alias matching: MAPK10, MAPK13, MAPK9, MAPK1, MAPK11, NRG2, MAPK3, MAPK14, RORC, MAPK8, NRG4, MAPK12, NRG3, NRG1
